Crosstalk between the Hh and Wnt pathways forms regulatory loops
Antagonism between Hedgehog and Wnt signaling pathways regulates tumorigenicity. Mei Ding, et al. Oncol Lett. 2017 Dec;14(6):6327-6333. PMC5770609, F3

Crosstalk between the Hh and Wnt pathways forms regulatory loops. The Hh signaling pathway negative regulates Wnt activity via SFRP1, and Wnt/β-catenin pathway feedback regulates Hh activity via GLI3 transcriptional regulation. Hh, Hedgehog; SFRP1, secreted frizzled-related protein 1; GLI, glioma-associated oncogene homolog; PTCH, Patched; SMO, Smoothened; Sufu, Suppressor of fused; STK3, serine/threonine kinase 3; LRP, lipoprotein receptor-related protein; GSK-3β, glycogen synthase kinase 3β; APC, adenomatous polyposis coli; HCNR2/3, highly conserved non-coding DNA region 2/3; TCF, T cell factor.

Candidate Homo sapiens genes, from OCR of the figure and alias matching: SMO, SUFU, APC, CTNNB1, GLI3, GLI1, GLI2
